BIO2 (SGD:S000003518)
GO-CAM causal activity model. Organism: Saccharomyces cerevisiae S288C.

Annotated activities:
- BIO2 has biotin synthase activity [mutant phenotype: PMID 10525840]
- BIO2 acts in biotin biosynthetic process [mutant phenotype: PMID 10525840]
Other statements:
- BIO2 (located in mitochondrion) [high throughput direct assay: PMID 14562095]